Desulfoglucosinolate (cpd17448) in ModelSEED biochemistry

formula C7H12NO6RS, charge 0; SMILES */C(=N/O)S[C@@H]1O[C@H](CO)[C@@H](O)[C@H](O)[C@H]1O

Synonyms: desulfo-Glucosinolate

KEGG C17259

Formed in:
- UDP-glucose + Thiohydroximate <=> UDP + H+ + Desulfoglucosinolate (rxn14355, EC 2.4.1.195)
Consumed in:
- 3-phosphoadenylylsulfate + Desulfoglucosinolate <=> Adenosine 3-5-bisphosphate + H+ + Glucosinolate (rxn14281, EC 2.8.2.-)